Organism: Homo sapiens

Regulation collected from pathway and interaction resources:
SYT1 (Synaptotagmin-1) activates [this gene product] [CA1, Cui2007, Wang; PMID 12645522]
Signalling regulators without a cited paper, each activates [this gene product]: CNR1 [Wang]
Signalling regulators without a cited paper, each inhibits [this gene product]: STX1A [Wang]
Binding partners, no direction known: CACNA2D1 [HINT, Wang; PMID 36446785, 36720859]; CACNB1 [HINT, Wang; PMID 36720859]; CACNB3 [HINT, Wang; PMID 36446785]

Intercellular roles and location: intracellular, ion channel, receptor, transmembrane, transporter

Target: CACNA1E
Identifier: Q15878
Protein name: Voltage-dependent R-type calcium channel subunit alpha-1E